Causal activity model. Organism: Saccharomyces cerevisiae S288C.

Other statements:
- NAN1 (located in peroxisome) [direct assay: PMID 36164978]

Gene products: NAN1

Model: enabled by NAN1 Scer